A working model of the biosynthetic pathway of LM and LAM as deduced from these and earlier studies
A Single Arabinan Chain Is Attached to the Phosphatidylinositol Mannosyl Core of the Major Immunomodulatory Mycobacterial Cell Envelope Glycoconjugate, Lipoarabinomannan. Devinder Kaur, et al. J Biol Chem. 2014 Oct 31;289(44):30249-30256. PMC4215209, F6

A working model of the biosynthetic pathway of LM and LAM as deduced from these and earlier studies. The key intermediate, M10–11-pLM, is shown in the center and lead to wild-type LM and LAM and to the polymers produced by the different constructs studied herein. The non-reducing terminal is shown as fully branched, but it is most likely that some of the branches at the non-reducing termini are occasionally missing.
